Pathway: L-isoleucine biosynthesis
Organism: Shewanella loihica (strain ATCC BAA-1088 / PV-4)

Class: Amino-acid biosynthesis

Sub-pathway: L-isoleucine from 2-oxobutanoate
Step 3 of 4: Dihydroxy-acid dehydratase, gene ilvD (Shew_0292), UniProt A3Q9L6, EC 4.2.1.9
  (2R)-2,3-dihydroxy-3-methylbutanoate => 3-methyl-2-oxobutanoate + H2O [RHEA:24809]
  (2R,3R)-2,3-dihydroxy-3-methylpentanoate => (S)-3-methyl-2-oxopentanoate + H2O [RHEA:27694]
  Cofactors: [2Fe-2S] cluster, Mg(2+)
  Function: Functions in the biosynthesis of branched-chain amino acids. Catalyzes the dehydration of (2R,3R)-2,3-dihydroxy-3-methylpentanoate (2,3-dihydroxy-3-methylvalerate) into 2-oxo-3-methylpentanoate (2-oxo-3-methylvalerate) and of (2R)-2,3-dihydroxy-3-methylbutanoate (2,3-dihydroxyisovalerate) into 2-oxo-3-methylbutanoate (2-oxoisovalerate), the penultimate precursor to L-isoleucine and L-valine, respectively.
  Evidence for the pathway: by sequence model
